Pathway figure: Synposis of proposed mechanisms by which CYP enzymes affect the activity of the Wnt/Beta-catenin signaling pathway
Paper: Cytochrome P450 enzymes as modulators of oncogenic signaling via the Wnt/β-catenin signaling pathway. Albert Braeuning, et al. Arch Toxicol. 2026 Jan 17;100(4). PMC13043527, F2
Automatic matches of the figure's words to Homo sapiens gene names (unchecked): CAT, HERC5, SRC, SP1, PTEN

Caption: Synposis of proposed mechanisms by which CYP enzymes affect the activity of the Wnt/β-catenin signaling pathway. For a detailed description of mechanisms how CYP enzymes affect activity of β-catenin (CAT), please refer to the main text
